Decrease, Chitin laminar organization
Key event 2060, AOP-Wiki

Level of organisation: Tissue
Upstream events: Decrease, knickkopf gene
Downstream events: Weak, Procuticle protection

Part of:
- Knickkopf leading to mortality (AOP 467, as key event)